Pathway figure: Suppression of canonical TGFB signaling enables GATA4 to interact with H3K27me3 demethylase JMJD3 to promote cardiomyogenesis
Paper: Suppression of canonical TGF-β signaling enables GATA4 to interact with H3K27me3 demethylase JMJD3 to promote cardiomyogenesis. Andrew S. Riching, et al. J Mol Cell Cardiol. ;153:44-59. PMC8809092, F7
Possible Homo sapiens genes, matched automatically to the figure's text: SMAD4, SMAD2, SMAD3, ME3, GATA4, SMAD7
Possible Mus musculus genes, matched automatically to the figure's text: Smad4, Smad2, Smad3, Me3, Gata4, Smad7

Caption: Recruitment mechanisms of epigenetic modifiers to cardiogenic genes by GATA4. Schematic summary of the regulation of interactions between GATA4 and epigenetic modifiers. Canonical TGF-β pathway activation or the congenital heart disease-associated mutation in GATA4 (V267M) impede the recruitment of epigenetic modifiers JMJD3 and BRG1 to cardiogenic genes by GATA4, resulting in impaired H3K27me3 demethylation and gene expression in cardiomyogenesis. TGF-β blockade prevents nuclear translocation of the SMAD2/3/4 complex, promoting the recruitment of epigenetic modifiers to cardiogenic genes by GATA4 resulting in efficient removal of H3K27me3 and gene expression.
